Target: CHRD
Organism: Homo sapiens
Identifier: Q9H2X0
Protein name: Chordin

Regulation collected from pathway and interaction resources:
1. BMP2 (Bone morphogenetic protein 2) activates CHRD [HPRD, Wang; PMID 15064755]
2. HHEX (Hematopoietically-expressed homeobox protein HHEX) acts on CHRD [SPIKE; PMID 10804173]
3. Binding partners, no direction known: ABL1 [DOMINO, SPIKE; PMID 17474147]; ATN1 [HPRD, SPIKE; PMID 16713569]; BMP1 [HINT, HPRD, IntAct, SPIKE; PMID 11260715, 19429706, 20043912, 10479448]; KRTAP10-7 [HuRI, IntAct; PMID 25416956, 32296183]; KRTAP10-8 [HuRI, IntAct; PMID 25416956, 32296183]; KRTAP4-2 [HuRI, IntAct; PMID 25416956, 32296183]; KRTAP5-9 [HuRI, IntAct; PMID 25416956, 32296183]; NCK1 [DOMINO, SPIKE; PMID 17474147]; NOG [Cui2007, Wang]; SMAD3 [InnateDB, Lit-BM-17; PMID 21988832]; TWSG1 [HINT, HPRD, SPIKE; PMID 11260715, 33961781, 16713569]

Intercellular roles and location: ecm, ligand, ligand regulator, secreted